Organism: Homo sapiens

Regulation collected from pathway and interaction resources:
ADRM1+PSMA1+PSMA2+PSMA3+PSMA4+PSMA5+PSMA6+PSMA7+PSMB1+PSMB2+PSMB3+PSMB4+PSMB5+PSMB6+PSMB7+PSMC1+PSMC2+PSMC3+PSMC4+PSMC5+PSMC6+PSMD1+PSMD11+PSMD12+PSMD13+PSMD14+PSMD2+PSMD3+PSMD4+PSMD6+PSMD7+PSMD8+SEM1 complex inhibits [this complex] [SIGNOR; PMID 15571818]

Target: EBNA1+RPS27A
Identifier: complex of P03211_P62979